Organism: Bos taurus
Type: enzyme
EC: 3.5.3.1
General function: Amino acid transport and metabolism

Pathways:
Arginine and Proline Metabolism (SMP0087178); L-ornithine and urea from L-arginine: step 1/1; Nitrogen metabolism; Urea Cycle (SMP0087224)

Associated metabolites:
Ornithine; Urea; L-Arginine; Manganese

Protein: Arginase-1 (gene ARG1, UniProt Q2KJ64, BMDBP00553)